vascular endothelial growth factor A
KEGG ortholog K05448
Symbol: VEGFA

## Pathways
  EGFR tyrosine kinase inhibitor resistance (map01521)
  MAPK signaling pathway (map04010)
  Ras signaling pathway (map04014)
  Rap1 signaling pathway (map04015)
  Calcium signaling pathway (map04020)
  HIF-1 signaling pathway (map04066)
  PI3K-Akt signaling pathway (map04151)
  VEGF signaling pathway (map04370)
  Focal adhesion (map04510)
  Integrin signaling (map04518)
  Relaxin signaling pathway (map04926)
  AGE-RAGE signaling pathway in diabetic complications (map04933)
  Human cytomegalovirus infection (map05163)
  Human papillomavirus infection (map05165)
  Kaposi sarcoma-associated herpesvirus infection (map05167)
  Pathways in cancer (map05200)
  Proteoglycans in cancer (map05205)
  MicroRNAs in cancer (map05206)
  Chemical carcinogenesis - receptor activation (map05207)
  Chemical carcinogenesis - reactive oxygen species (map05208)
  Renal cell carcinoma (map05211)
  Pancreatic cancer (map05212)
  Bladder cancer (map05219)
  Rheumatoid arthritis (map05323)
  Fluid shear stress and atherosclerosis (map05418)

## Diseases
  Diabetic nephropathy (H01456)
  Diabetic retinopathy (H01457)
  Diabetic neuropathy (H01459)
  Avascular necrosis of femoral head (H01529)
  Microvascular complications of diabetes (H02559)

## Functional classification
  KEGG Orthology (KO) > Brite Hierarchies > Protein families: signaling and cellular processes > Cytokines and neuropeptides
  KEGG Orthology (KO) > Brite Hierarchies > Protein families: signaling and cellular processes > Glycosaminoglycan binding proteins
  Cytokines and neuropeptides > Cytokines > Growth factors (RTK binding)
  Glycosaminoglycan binding proteins > Heparan sulfate / Heparin > Growth factors/receptors

## Genes in model organisms
  Homo sapiens (human): VEGFA
  Mus musculus (house mouse): Vegfa
  Rattus norvegicus (rat): Vegfa
  Danio rerio (zebrafish): vegfaa, vegfab

## Cross-references
  GO: 0005172

## References
  Leung DW et al. Vascular endothelial growth factor is a secreted angiogenic mitogen. Science 246:1306-9 (1989) PMID:2479986
